Organism: Homo sapiens
Source: miRTarBase
Content: experimentally tested microRNA to target interactions; genes are those of the organism named

Weak evidence from HITS-CLIP, PMID 19536157 (6):
- C1GALT1C1 (C1GALT1 specific chaperone 1)
- KAT7 (lysine acetyltransferase 7)
- KLF13 (KLF transcription factor 13)
- PAOX (polyamine oxidase)
- PDE6B (phosphodiesterase 6B)
- VPS8 (VPS8 subunit of CORVET complex)

Weak evidence from HITS-CLIP, PMID 22927820 (1):
SPRED1

Weak evidence from HITS-CLIP, PMID 23313552 (27):
- ZNF708 (zinc finger protein 708)
- EVI5 (ecotropic viral integration site 5)
- ZMYM1 (zinc finger MYM-type containing 1)
- ACOT2 (acyl-CoA thioesterase 2)
- MOCS3 (molybdenum cofactor synthesis 3)
- PTBP1 (polypyrimidine tract binding protein 1)
- LRIG2 (leucine rich repeats and immunoglobulin like domains 2)
- MED16 (mediator complex subunit 16)
- CDH7 (cadherin 7)
- TMEM120B (transmembrane protein 120B)
- SEPHS1 (selenophosphate synthetase 1)
- GNS (glucosamine (N-acetyl)-6-sulfatase)
- ZBTB8B (zinc finger and BTB domain containing 8B)
- MICOS10 (mitochondrial contact site and cristae organizing system subunit 10)
- MAPKAPK5 (MAPK activated protein kinase 5)
- TRUB2 (TruB pseudouridine synthase family member 2)
- NDEL1 (nudE neurodevelopment protein 1 like 1)
- RAB33B (RAB33B, member RAS oncogene family)
- CCDC38 (coiled-coil domain containing 38)
- SRPRA (SRP receptor subunit alpha)
- ADIPOQ (adiponectin, C1Q and collagen domain containing)
- SNRPD1 (small nuclear ribonucleoprotein D1 polypeptide)
- OSMR (oncostatin M receptor)
- CARD8 (caspase recruitment domain family member 8)
- PRR13 (proline rich 13)
- ZNF548 (zinc finger protein 548)
- FNIP1 (folliculin interacting protein 1)

Weak evidence from HITS-CLIP, PMID 23706177 (3):
JAM2, OGFRL1, CEP104

Weak evidence from HITS-CLIP, PMID 23824327 (18):
- SIGLEC9 (sialic acid binding Ig like lectin 9)
- TPM3 (tropomyosin 3)
- CKAP4 (cytoskeleton associated protein 4)
- UQCRQ (ubiquinol-cytochrome c reductase complex III subunit VII)
- SLC29A4 (solute carrier family 29 member 4)
- LRRC47 (leucine rich repeat containing 47)
- IGF1 (insulin like growth factor 1)
- ZNF566 (zinc finger protein 566)
- PLD6 (phospholipase D family member 6)
- TMEM109 (transmembrane protein 109)
- FNBP1 (formin binding protein 1)
- SCUBE3 (signal peptide, CUB domain and EGF like domain containing 3)
- RPP38-DT (RPP38 divergent transcript)
- SLC10A6 (solute carrier family 10 member 6)
- NMUR1 (neuromedin U receptor 1)
- ZNF280C (zinc finger protein 280C)
- A2ML1 (alpha-2-macroglobulin like 1)
- METTL14 (methyltransferase 14, N6-adenosine-methyltransferase non-catalytic subunit)

Weak evidence from HITS-CLIP, PMID 24906430 (2):
- TBC1D24 (TBC1 domain family member 24)
- BICD2 (BICD cargo adaptor 2)

Weak evidence from HITS-CLIP, PMID 27418678 (10):
- STK4 (serine/threonine kinase 4)
- PCNP (PEST proteolytic signal containing nuclear protein)
- RBM43 (RNA binding motif protein 43)
- DSEL (dermatan sulfate epimerase like)
- TVP23C (trans-golgi network vesicle protein 23 homolog C)
- ARL5C (ARF like GTPase 5C)
- SEPTIN14 (septin 14)
- TRAPPC2 (trafficking protein particle complex subunit 2)
- RNF149 (ring finger protein 149)
- TRIM72 (tripartite motif containing 72)

Weak evidence from PAR-CLIP, PMID 20371350 (4):
- CCR4 (C-C motif chemokine receptor 4)
- EMILIN2 (elastin microfibril interfacer 2)
- FXN (frataxin)
- SUSD1 (sushi domain containing 1)

Weak evidence from PAR-CLIP, PMID 21572407 (4):
- BLOC1S4 (biogenesis of lysosomal organelles complex 1 subunit 4)
- MCF2L2 (MCF.2 cell line derived transforming sequence-like 2)
- SYAP1 (synapse associated protein 1)
- DUSP28 (dual specificity phosphatase 28)

Weak evidence from PAR-CLIP, PMID 22012620 (3):
PLEKHG5, ARHGAP1, SPRING1

Weak evidence from PAR-CLIP, PMID 22100165 (1):
PSMG1

Weak evidence from PAR-CLIP, PMID 22291592 (1):
PDE4C

Weak evidence from PAR-CLIP, PMID 23446348 (11):
- PRPS1L1 (phosphoribosyl pyrophosphate synthetase 1 like 1)
- BAG5 (BAG cochaperone 5)
- RPP30 (ribonuclease P/MRP subunit p30)
- TRIM59 (tripartite motif containing 59)
- SMC5 (structural maintenance of chromosomes 5)
- GNG4 (G protein subunit gamma 4)
- TIAL1 (TIA1 cytotoxic granule associated RNA binding protein like 1)
- FAAH (fatty acid amide hydrolase)
- RRP7A (ribosomal RNA processing 7 homolog A)
- FBXW2 (F-box and WD repeat domain containing 2)
- SUGT1 (SGT1 assembly cochaperone of MIS12 kinetochore complex)

Weak evidence from PAR-CLIP, PMID 23592263 (57):
- RNF20 (ring finger protein 20)
- KBTBD12 (kelch repeat and BTB domain containing 12)
- BKGD (beta-keto-L-gulonate decarboxylase)
- SSBP2 (single stranded DNA binding protein 2)
- NF2 (NF2, moesin-ezrin-radixin like (MERLIN) tumor suppressor)
- HRNR (hornerin)
- ZNF788P (zinc finger family member 788, pseudogene)
- ADA2 (adenosine deaminase 2)
- PEG10 (paternally expressed 10)
- GREM2 (gremlin 2, DAN family BMP antagonist)
- RBBP8 (RB binding protein 8, endonuclease)
- FADS1 (fatty acid desaturase 1)
- ZC3HAV1L (ZC3HAV1 like)
- PCDHB11 (protocadherin beta 11)
- MDM4 (MDM4 regulator of p53)
- HOXD3 (homeobox D3)
- BCAM (basal cell adhesion molecule (Lutheran blood group))
- KIFC2 (kinesin family member C2)
- CLASP1 (cytoplasmic linker associated protein 1)
- CSTF2 (cleavage stimulation factor subunit 2)
- SNAP23 (synaptosome associated protein 23)
- ECSIT (ECSIT signaling integrator)
- NMNAT1 (nicotinamide nucleotide adenylyltransferase 1)
- ABCC5 (ATP binding cassette subfamily C member 5)
- MYADM (myeloid associated differentiation marker)
- TBC1D19 (TBC1 domain family member 19)
- AGO3 (argonaute RISC catalytic component 3)
- SIPA1 (signal-induced proliferation-associated 1)
- GCK (glucokinase)
- NCKAP1 (NCK associated protein 1)
- LBX1 (ladybird homeobox 1)
- CALML3 (calmodulin like 3)
- ZNF490 (zinc finger protein 490)
- VPS35 (VPS35 retromer complex component)
- BBC3 (BCL2 binding component 3)
- PACSIN1 (protein kinase C and casein kinase substrate in neurons 1)
- TANGO2 (transport and golgi organization 2 homolog)
- HECTD3 (HECT domain E3 ubiquitin protein ligase 3)
- LIX1L (limb and CNS expressed 1 like)
- ZNF394 (zinc finger protein 394)
- TTLL1 (TTL family tubulin polyglutamylase complex subunit L1)
- CCDC125 (coiled-coil domain containing 125)
- THSD4 (thrombospondin type 1 domain containing 4)
- GM2A (ganglioside GM2 activator)
- NCOR2 (nuclear receptor corepressor 2)
- NUP43 (nucleoporin 43)
- CCNF (cyclin F)
- SNORC (secondary ossification center associated regulator of chondrocyte maturation)
- PHYHIP (phytanoyl-CoA 2-hydroxylase interacting protein)
- GNB1L (G protein subunit beta 1 like)
- HASPIN (histone H3 associated protein kinase)
- NACC1 (nucleus accumbens associated 1)
- DHX40 (DEAH-box helicase 40)
- AOPEP (aminopeptidase O (putative))
- CNBP (CCHC-type zinc finger nucleic acid binding protein)
- HAVCR1 (hepatitis A virus cellular receptor 1)
- CTDNEP1 (CTD nuclear envelope phosphatase 1)

Weak evidence from PAR-CLIP, PMID 24398324 (2):
- TLN2 (talin 2)
- POU3F3 (POU class 3 homeobox 3)

Weak evidence from PAR-CLIP, PMID 26701625 (36):
AGO2 AKT1S1 ALDOA ANKS1A ARHGAP39 ASB16 C11orf98 CCDC127 CD180 DR1 ECE1 ELFN2 H2AC11 HOOK3 IRGQ KIAA0513 MALL MIER2 MTPAP ORAI2 PDXK PHF7 PIGO PIK3CD PRPS1
REXO1 RHBDD1 SLC7A5 SLX4 SRSF1 TNFRSF10A TRMT9B TSPYL1 TYRO3 ZNF556 ZNF584

Weak evidence from PAR-CLIP, PMID 27292025 (84):
- ABCB7 (ATP binding cassette subfamily B member 7)
- ADSL (adenylosuccinate lyase)
- ANKDD1A (ankyrin repeat and death domain containing 1A)
- ARGFX (arginine-fifty homeobox)
- ASPA (aspartoacylase)
- BPNT1 (3'(2'), 5'-bisphosphate nucleotidase 1)
- C3 (complement C3)
- CBY3 (chibby family member 3)
- CD209 (CD209 molecule)
- CDC42EP4 (CDC42 effector protein 4)
- CDR1 (cerebellar degeneration related 1)
- CFAP97D1 (CFAP97 domain containing 1)
- CYP20A1 (cytochrome P450 family 20 subfamily A member 1)
- DENND2C (DENN domain containing 2C)
- DNTTIP2 (deoxynucleotidyltransferase terminal interacting protein 2)
- EFCAB11 (EF-hand calcium binding domain 11)
- ESF1 (ESF1 nucleolar pre-rRNA processing protein)
- ETV7 (ETS variant transcription factor 7)
- F2 (coagulation factor II, thrombin)
- FBXL18 (F-box and leucine rich repeat protein 18)
- FECH (ferrochelatase)
- FOXK1 (forkhead box K1)
- GJC1 (gap junction protein gamma 1)
- GNPTAB (N-acetylglucosamine-1-phosphate transferase subunits alpha and beta)
- GOLGA3 (golgin A3)
- GPALPP1 (GPALPP motifs containing 1)
- HOMEZ (homeobox and leucine zipper encoding)
- IDE (insulin degrading enzyme)
- INAFM1 (InaF motif containing 1)
- IREB2 (iron responsive element binding protein 2)
- ITGAX (integrin subunit alpha X)
- KIF18B (kinesin family member 18B)
- KNL1 (kinetochore scaffold 1)
- LILRA5 (leukocyte immunoglobulin like receptor A5)
- LIPG (lipase G, endothelial type)
- LPIN3 (lipin 3)
- MAST3 (microtubule associated serine/threonine kinase 3)
- MICAL2 (microtubule associated monooxygenase, calponin and LIM domain containing 2)
- MRPS21 (mitochondrial ribosomal protein S21)
- MRPS23 (mitochondrial ribosomal protein S23)
- NOL9 (nucleolar protein 9)
- NT5DC3 (5'-nucleotidase domain containing 3)
- PDE7A (phosphodiesterase 7A)
- PDZD8 (PDZ domain containing 8)
- PEAK3 (PEAK family member 3)
- PLAA (phospholipase A2 activating protein)
- PLEKHG3 (pleckstrin homology and RhoGEF domain containing G3)
- PPFIBP1 (PPFIB scaffold protein 1)
- PPP1R3G (protein phosphatase 1 regulatory subunit 3G)
- PTGR2 (prostaglandin reductase 2)
- RANBP6 (RAN binding protein 6)
- RBM28 (RNA binding motif protein 28)
- RBM4B (RNA binding motif protein 4B)
- RBMS2 (RNA binding motif single stranded interacting protein 2)
- REEP3 (receptor accessory protein 3)
- RHOB (ras homolog family member B)
- RNF125 (ring finger protein 125)
- RPH3AL (rabphilin 3A like (without C2 domains))
- RTCA (RNA 3'-terminal phosphate cyclase)
- S100A16 (S100 calcium binding protein A16)
- S1PR2 (sphingosine-1-phosphate receptor 2)
- SCD5 (stearoyl-CoA desaturase 5)
- SCO1 (synthesis of cytochrome C oxidase 1)
- SIRT3 (sirtuin 3)
- SPATS2L (spermatogenesis associated serine rich 2 like)
- TCF23 (transcription factor 23)
- TGS1 (trimethylguanosine synthase 1)
- TMEM44 (transmembrane protein 44)
- TNFRSF13C (TNF receptor superfamily member 13C)
- TNFSF15 (TNF superfamily member 15)
- TNNI1 (troponin I1, slow skeletal type)
- TSPAN14 (tetraspanin 14)
- TXNDC16 (thioredoxin domain containing 16)
- USP1 (ubiquitin specific peptidase 1)
- VENTX (VENT homeobox)
- VPS53 (VPS53 subunit of GARP complex)
- YES1 (YES proto-oncogene 1, Src family tyrosine kinase)
- ZDHHC24 (zDHHC palmitoyltransferase 24)
- ZNF107 (zinc finger protein 107)
- ZNF141 (zinc finger protein 141)
- ZNF35 (zinc finger protein 35)
- ZNF713 (zinc finger protein 713)
- ZNF790 (zinc finger protein 790)
- ZNF878 (zinc finger protein 878)

microRNA: hsa-miR-6087
